Investigating the specific core genetic-and-epigenetic networks of cellular mechanisms involved in human aging in peripheral blood mononuclear cells
Investigating the specific core genetic-and-epigenetic networks of cellular mechanisms involved in human aging in peripheral blood mononuclear cells. Cheng-Wei Li, et al. Oncotarget. 2016 Feb 23;7(8):8556-8579. PMC4890987, F14

In the aging process, DDIT3, MAX, TAOK3, TRAF6, MAP2K3, MAPKAPK2, RPS6KA5, and FOS are involved in the MAPK signaling pathway and TRAF6, MAP2K3, MYD88, TLR9, and FOS are involved in the Toll-like receptor signaling pathway. In order to overcome the dysfunction caused by accumulated genetic mutations during the aging process, the transcription factor FOS and DDIT3 can be activated by a wide variety of stress signals, including the MAPK signaling and Toll-like receptor signaling pathways. This results in various cellular responses, including immune system activation, cell proliferation, metabolism, cell communication, cell transport, biological regulation, and response to stimulus. In this figure, the light blue blocks represent the proteins involved in the indicated pathways, the deep green nodes represent the TFs, the deep blue blocks represent the TFs target genes, the light green nodes represent the miRNAs, the red nodes represent DNA methylation of genes, the yellow nodes represent the mutation of genes, arrows represent activation of proteins, and the link represents interaction between these two proteins.

Text mining of the figure suggests these Homo sapiens genes: TRAF6, MAPKAPK2, DDIT3, MAX, TAOK3, RPS6KA5, FOS, MAP2K3, MYD88, TLR9, ID2
